Pathway figure: Two-component system phosphotransfer schemes
Paper: What do archaeal and eukaryotic histidine kinases sense?. Nicolas Papon, et al. F1000Res. 2019;8:F1000 Faculty Rev-2145. PMC6944256, F1
Candidate Homo sapiens genes, from OCR of the figure and alias matching: MCM8

Caption: ( A) A typical phosphotransfer pathway, as is usually found in prokaryotes. The perception of a stimulus by extracytoplasmic domains of the histidine kinase (HK) regulates its activities. The HK autophosphorylates at a conserved histidine residue (H) using ATP bound to the catalytic ATPase domain (containing conserved motifs N, G1, F, and G2). The phosphoryl group (P) is transferred to a conserved aspartate residue (D) located within the cognate response regulator (RR). ( B) An example of a multi-step phosphorelay, as often occurs in eukaryotes. The HK is termed “hybrid” because an additional aspartate-containing domain is fused to the ATPase domain. The phosphorelay involves multiple phosphoryl transfer steps. The first is an intramolecular transfer between the conserved histidine (H) and a conserved aspartate residue (D) located within the C terminus of the sensor HK. Subsequently, the phosphoryl group is transferred to a histidine-containing phosphotransfer protein and finally to a cognate RR. Conserved domains of the two-component system (TCS) proteins are shown in green, gold, and blue. Variable sensor domains of the HK and effector domains (Ef) of the RR that adapt the systems to a wide range of input stimuli and output responses are shown in gray.
